Organism: Bos taurus
Type: enzyme
General function: Involved in prostaglandin E receptor activity

Associated metabolites
Prostaglandin E2

Protein: Prostaglandin E receptor 4, subtype EP4 (gene PTGER4, UniProt Q1JPJ5, BMDBP01609)